Methylglyoxal degradation in Shigella flexneri serotype 5b (strain 8401)

Class: Secondary metabolite metabolism

Sub-pathway: (R)-lactate from methylglyoxal
Step 2 of 2: Hydroxyacylglutathione hydrolase, gene gloB (SFV_0196), UniProt Q0T802, EC 3.1.2.6
  an S-(2-hydroxyacyl)glutathione + H2O = a 2-hydroxy carboxylate + glutathione + H(+) [RHEA:21864]
  Cofactors: Zn(2+)
  Evidence for the pathway: by sequence model
